MNXR200624: reaction in the MetaNetX namespace

Reaction: ADP-D-glycero-beta-D-manno-heptose + alpha-D-Glu-(1->3)-[alpha-D-Glu-(1->6)]3-alpha-D,D-Hep-(1->3)-beta-L-Fuc-(1->3)-alpha-D-GlcNAc-diphospho-ditrans,octacis-undecaprenol = alpha-D,D-Hep-(1->3)-alpha-D-Glu-(1->3)-[alpha-D-Glu-(1->6)]3-alpha-D,D-Hep-(1->3)-beta-L-Fuc-(1->3)-alpha-D-GlcNAc-diphospho-ditrans,octacis-undecaprenol + H(+) + ADP
Mass and charge balanced.
Compounds:
- ADP-D-glycero-beta-D-manno-heptose (MNXM1107947; chebi:59967), C17H25N5O16P2, charge -2, SMILES NC1=C2N=CN([C@@H]3O[C@H](COP(=O)([O-])OP(=O)([O-])O[C@@H]4O[C@H]([C@H](O)CO)[C@@H](O)[C@H](O)[C@@H]4O)[C@@H](O)[C@H]3O)C2=NC=N1
- alpha-D-Glu-(1->3)-[alpha-D-Glu-(1->6)]3-alpha-D,D-Hep-(1->3)-beta-L-Fuc-(1->3)-alpha-D-GlcNAc-diphospho-ditrans,octacis-undecaprenol (MNXM1560181; metacycM:CPD2DNV-28), C100H165NO42P2, charge -2, SMILES CC(=O)N[C@H]1[C@@H](OP(=O)([O-])OP(=O)([O-])OC/C=C(/C)CC/C=C(/C)CC/C=C(/C)CC/C=C(/C)CC/C=C(/C)CC/C=C(/C)CC/C=C(/C)CC/C=C(/C)CC/C=C(\C)CC/C=C(\C)CCC=C(C)C)O[C@H](CO)[C@@H](O)[C@@H]1O[C@H]1O[C@@H](C)[C@@H](O)[C@@H](O[C@H]2O[C@H]([C@@H](CO)O[C@H]3O[C@H](CO[C@H]4O[C@H](CO[C@H]5O[C@H](CO)[C@@H](O)[C@H](O[C@H]6O[C@H](CO)[C@@H](O)[C@H](O)[C@H]6O)[C@H]5O)[C@@H](O)[C@H](O)[C@H]4O)[C@@H](O)[C@H](O)[C@H]3O)[C@@H](O)[C@H](O)[C@@H]2O)[C@@H]1O
- alpha-D,D-Hep-(1->3)-alpha-D-Glu-(1->3)-[alpha-D-Glu-(1->6)]3-alpha-D,D-Hep-(1->3)-beta-L-Fuc-(1->3)-alpha-D-GlcNAc-diphospho-ditrans,octacis-undecaprenol (MNXM1560182; metacycM:CPD2DNV-29), C107H177NO48P2, charge -2, SMILES CC(=O)N[C@H]1[C@@H](OP(=O)([O-])OP(=O)([O-])OC/C=C(/C)CC/C=C(/C)CC/C=C(/C)CC/C=C(/C)CC/C=C(/C)CC/C=C(/C)CC/C=C(/C)CC/C=C(/C)CC/C=C(\C)CC/C=C(\C)CCC=C(C)C)O[C@H](CO)[C@@H](O)[C@@H]1O[C@H]1O[C@@H](C)[C@@H](O)[C@@H](O[C@H]2O[C@H]([C@@H](CO)O[C@H]3O[C@H](CO[C@H]4O[C@H](CO[C@H]5O[C@H](CO)[C@@H](O)[C@H](O[C@H]6O[C@H](CO)[C@@H](O)[C@H](O[C@H]7O[C@H]([C@H](O)CO)[C@@H](O)[C@H](O)[C@@H]7O)[C@H]6O)[C@H]5O)[C@@H](O)[C@H](O)[C@H]4O)[C@@H](O)[C@H](O)[C@H]3O)[C@@H](O)[C@H](O)[C@@H]2O)[C@@H]1O
- H(+) (MNXM1; mnx:PROTON), H, charge 1, SMILES [H+]
- ADP (MNXM40333; chebi:456216), C10H12N5O10P2, charge -3, SMILES NC1=NC=NC2=C1N=CN2[C@@H]1O[C@H](COP(=O)([O-])OP(=O)([O-])[O-])[C@@H](O)[C@H]1O
EC numbers: 2.4.1

The same reaction in each source database:
- MetaCyc RXN2DNV-23: ADP-D-glycero-beta-D-manno-heptose + alpha-D-Glu-(1->3)-[alpha-D-Glu-(1->6)]3-alpha-D,D-Hep-(1->3)-beta-L-Fuc-(1->3)-alpha-D-GlcNAc-diphospho-ditrans,octacis-undecaprenol => alpha-D,D-Hep-(1->3)-alpha-D-Glu-(1->3)-[alpha-D-Glu-(1->6)]3-alpha-D,D-Hep-(1->3)-beta-L-Fuc-(1->3)-alpha-D-GlcNAc-diphospho-ditrans,octacis-undecaprenol + ADP + H+
